# 5,10-Methenyltetrahydrofolate
KEGG compound C00445

Properties
* Formula: C20H22N7O6
* Exact mass: 456.1632
* Mol weight: 456.43

Reactions
* 5,10-Methylenetetrahydrofolate + NAD+ <=> 5,10-Methenyltetrahydrofolate + NADH (R01218, EC 1.5.1.15)
* 5,10-Methylenetetrahydrofolate + NADP+ <=> 5,10-Methenyltetrahydrofolate + NADPH (R01220, EC 1.5.1.5)
* 5,10-Methenyltetrahydrofolate + H2O <=> 10-Formyltetrahydrofolate + H+ (R01655, EC 3.5.4.9)
* Folinic acid <=> 5,10-Methenyltetrahydrofolate + H2O (R02300, EC 2.1.2.10)
* ATP + Folinic acid + H+ <=> ADP + Orthophosphate + 5,10-Methenyltetrahydrofolate (R02301, EC 6.3.3.2)
* 5-Formiminotetrahydrofolate + H+ <=> 5,10-Methenyltetrahydrofolate + Ammonia (R02302, EC 4.3.1.4)
* 5'-Phosphoribosylglycinamide + 5,10-Methenyltetrahydrofolate + H2O <=> 5'-Phosphoribosyl-N-formylglycinamide + Tetrahydrofolate (R04326, EC 2.1.2.2)

Pathways
* One carbon pool by folate (map00670)
* Carbon fixation pathways in prokaryotes (map00720)
* Metabolic pathways (map01100)
* Microbial metabolism in diverse environments (map01120)
* Carbon metabolism (map01200)
* Biosynthesis of cofactors (map01240)
* Folate transport and metabolism (map04981)

Modules
* C1-unit interconversion, prokaryotes (M00140)
* C1-unit interconversion, eukaryotes (M00141)
* Reductive acetyl-CoA pathway (Wood-Ljungdahl pathway) (M00377)

Networks
* Folate metabolism (nt06038)

Cross-references
* PubChem: 3733
* NIKKAJI: J1.213.619F
